ABR: pathway-derived functional interactions
Reactome functional interaction network. Organism: Homo sapiens.

ABR acts on [activation, catalysis] RAC1, RHOA.
ABR acts on [catalysis] RAC2, RHOB, RHOC.